ICI D2138
Cavia porcellus, Comparative Toxicogenomics Database, MeSH C075799

ICI D2138 results in decreased activity of protein:
- ALOX5 (PMID 7522174)
